TRNA-queuosine biosynthesis in Synechococcus elongatus (strain ATCC 33912 / PCC 7942 / FACHB-805) (Anacystis nidulans R2)

Class: tRNA modification

Member: S-adenosylmethionine:tRNA ribosyltransferase-isomerase, gene queA (Synpcc7942_2348), UniProt Q31KP1, EC 2.4.99.17
  7-aminomethyl-7-carbaguanosine(34) in tRNA + S-adenosyl-L-methionine = epoxyqueuosine(34) in tRNA + adenine + L-methionine + 2 H(+) [RHEA:32155]
  Location: Cytoplasm
  Function: Transfers and isomerizes the ribose moiety from AdoMet to the 7-aminomethyl group of 7-deazaguanine (preQ1-tRNA) to give epoxyqueuosine (oQ-tRNA).
  Evidence for the pathway: by sequence model
Member: NADPH-dependent 7-cyano-7-deazaguanine reductase, gene queF (Synpcc7942_1844), UniProt Q8GJN6, EC 1.7.1.13
  7-aminomethyl-7-carbaguanine + 2 NADP(+) = 7-cyano-7-carbaguanine + 2 NADPH + 3 H(+) [RHEA:13409]
  Location: Cytoplasm
  Evidence for the pathway: by sequence model
Member: Queuine tRNA-ribosyltransferase, gene tgt (Synpcc7942_0455), UniProt Q8GAA6, EC 2.4.2.29
  7-aminomethyl-7-carbaguanine + guanosine(34) in tRNA = 7-aminomethyl-7-carbaguanosine(34) in tRNA + guanine [RHEA:24104]
  Cofactors: Zn(2+)
  Function: Catalyzes the base-exchange of a guanine (G) residue with the queuine precursor 7-aminomethyl-7-deazaguanine (PreQ1) at position 34 (anticodon wobble position) in tRNAs with GU(N) anticodons (tRNA-Asp, -Asn, -His and -Tyr). Catalysis occurs through a double-displacement mechanism. The nucleophile active site attacks the C1' of nucleotide 34 to detach the guanine base from the RNA, forming a covalent enzyme-RNA intermediate. The proton acceptor active site deprotonates the incoming PreQ1, allowing a nucleophilic attack on the C1' of the ribose to form the product. After dissociation, two additional enzymatic reactions on the tRNA convert PreQ1 to queuine (Q), resulting in the hypermodified nucleoside queuosine (7-(((4,5-cis-dihydroxy-2-cyclopenten-1-yl)amino)methyl)-7-deazaguanosine).
  Evidence for the pathway: by sequence model
